Candidate Homo sapiens genes, from OCR of the figure and alias matching: IRS1, IRS2, PDK1, BNIP3
Candidate Mus musculus genes, from OCR of the figure and alias matching: Irs1, Irs2, Pdk1, Bnip3, Fasl

Caption: In normal cardio-myocytes, insulin triggers the PI3K-Akt signaling pathway, resulting in increased Akt phosphorylation. Phosphorylated Akt moves into the nucleus, phosphorylates and inactivates FoxO by promoting nuclear exclusion. At the same time, FoxO activation triggers production of atrogin-1, which degrades calcineurin, releasing Akt from calcineurin-dependent dephosphory-lation. This calcineurin/PP2A-dependent mechanism promotes hyperphosphorylation of endogenous Akt and consequent diminished insulin sensitivity and impaired glucose metabolism. Activation of FoxO factors also up-regulates various target genes involved in myocyte remodeling, autophagy, apoptosis, ROS detoxification, cell cycle/differentiation, and metabolic control.
Paper: Diabetic Cardiomyopathy: Mechanisms and Therapeutic Targets. Pavan K. Battiprolu, et al. Drug Discov Today Dis Mech. 2010;7(2):e135-e143. PMC3026473, F2
Pathway figure: Diabetic Cardiomyopathy: Mechanisms and Therapeutic Targets
